Pathway figure: Model of various RBPs involved in ABA-related signaling pathway in the Arabidopsis seed germination and/or dormancy
Paper: Emerging Roles of RNA-Binding Proteins in Seed Development and Performance. Lijuan Lou, et al. Int J Mol Sci. 2020 Sep;21(18):6822. PMC7555721, F2
Possible Homo sapiens genes, matched automatically to the figure's text: RAB18

Caption: The model of various RBPs involved in ABA-related signaling pathway in the Arabidopsis seed germination and/or dormancy. All PRBs are showed in pink box, the targets of RBP are in yellow box, and the blue boxes are the other components in the signaling transduction. All proteins are normal font, and mRNAs are showed with italic font. Arrows with lines or dashed lines indicate the proteins and/or genes are directly or indirectly regulated by upstream factors, respectively. Lines with bars indicate the negative regulation in the signaling. P, phosphate; PP2C, protein phosphatase 2C; SnRK2, SNF1-related protein kinases 2; RD22, responsive to dehydration 22; RAB18, ABA-responsive gene 18; ATAF1, Arabidopsis transcription activation factor 1; ABI2, the phosphatase ABA Insensitive 2; ABI4, ABA-INSENTIVE 4 (a nuclear transcriptional factor); CBF/DREB, C-repeat binding factor/dehydration-responsive element (DRE) binding proteins.
